Peptidoglycan biosynthesis in Prochlorococcus marinus (strain NATL2A)

Class: Cell wall biogenesis

Member: D-alanine--D-alanine ligase, gene ddl (PMN2A_0872), UniProt Q46JG5, EC 6.3.2.4
  2 D-alanine + ATP = D-alanyl-D-alanine + ADP + phosphate + H(+) [RHEA:11224]
  Cofactors: Mg(2+), Mn(2+)
  Location: Cytoplasm
  Function: Cell wall formation.
  Evidence for the pathway: by sequence model
Member: Phospho-N-acetylmuramoyl-pentapeptide-transferase, gene mraY (PMN2A_1320), UniProt Q46I69, EC 2.7.8.13
  UDP-N-acetyl-alpha-D-muramoyl-L-alanyl-gamma-D-glutamyl-meso-2,6-diaminopimeloyl-D-alanyl-D-alanine + di-trans,octa-cis-undecaprenyl phosphate = di-trans,octa-cis-undecaprenyl diphospho-N-acetyl-alpha-D-muramoyl-L-alanyl-D-glutamyl-meso-2,6-diaminopimeloyl-D-alanyl-D-alanine + UMP [RHEA:28386]
  Cofactors: Mg(2+)
  Location: Cell inner membrane; Multi-pass membrane protein
  Function: Catalyzes the initial step of the lipid cycle reactions in the biosynthesis of the cell wall peptidoglycan: transfers peptidoglycan precursor phospho-MurNAc-pentapeptide from UDP-MurNAc-pentapeptide onto the lipid carrier undecaprenyl phosphate, yielding undecaprenyl-pyrophosphoryl-MurNAc-pentapeptide, known as lipid I.
  Evidence for the pathway: by sequence model
Member: UDP-N-acetylglucosamine 1-carboxyvinyltransferase, gene murA (PMN2A_0866), UniProt Q46JH1, EC 2.5.1.7
  phosphoenolpyruvate + UDP-N-acetyl-alpha-D-glucosamine = UDP-N-acetyl-3-O-(1-carboxyvinyl)-alpha-D-glucosamine + phosphate [RHEA:18681]
  Location: Cytoplasm
  Evidence for the pathway: by sequence model
Member: UDP-N-acetylenolpyruvoylglucosamine reductase, gene murB (PMN2A_1348), UniProt Q46I41, EC 1.3.1.98
  UDP-N-acetyl-alpha-D-muramate + NADP(+) = UDP-N-acetyl-3-O-(1-carboxyvinyl)-alpha-D-glucosamine + NADPH + H(+) [RHEA:12248]
  Cofactors: FAD
  Location: Cytoplasm
  Function: Cell wall formation.
  Evidence for the pathway: by sequence model
Member: UDP-N-acetylmuramate--L-alanine ligase, gene murC (PMN2A_1349), UniProt Q46I40, EC 6.3.2.8
  UDP-N-acetyl-alpha-D-muramate + L-alanine + ATP = UDP-N-acetyl-alpha-D-muramoyl-L-alanine + ADP + phosphate + H(+) [RHEA:23372]
  Location: Cytoplasm
  Function: Cell wall formation.
  Evidence for the pathway: by sequence model
Member: UDP-N-acetylmuramoylalanine--D-glutamate ligase, gene murD (PMN2A_0929), UniProt Q46JA8, EC 6.3.2.9
  UDP-N-acetyl-alpha-D-muramoyl-L-alanine + D-glutamate + ATP = UDP-N-acetyl-alpha-D-muramoyl-L-alanyl-D-glutamate + ADP + phosphate + H(+) [RHEA:16429]
  Location: Cytoplasm
  Evidence for the pathway: by sequence model
Member: UDP-N-acetylmuramoyl-L-alanyl-D-glutamate--2,6-diaminopimelate ligase, gene murE (PMN2A_1747), UniProt Q46LZ6, EC 6.3.2.13
  UDP-N-acetyl-alpha-D-muramoyl-L-alanyl-D-glutamate + meso-2,6-diaminopimelate + ATP = UDP-N-acetyl-alpha-D-muramoyl-L-alanyl-gamma-D-glutamyl-meso-2,6-diaminopimelate + ADP + phosphate + H(+) [RHEA:23676]
  Cofactors: Mg(2+)
  Location: Cytoplasm
  Evidence for the pathway: by sequence model
Member: UDP-N-acetylglucosamine--N-acetylmuramyl-(pentapeptide) pyrophosphoryl-undecaprenol N-acetylglucosamine transferase, gene murG (PMN2A_1564), UniProt Q46HH6, EC 2.4.1.227
  di-trans,octa-cis-undecaprenyl diphospho-N-acetyl-alpha-D-muramoyl-L-alanyl-D-glutamyl-meso-2,6-diaminopimeloyl-D-alanyl-D-alanine + UDP-N-acetyl-alpha-D-glucosamine = di-trans,octa-cis-undecaprenyl diphospho-[N-acetyl-alpha-D-glucosaminyl-(1->4)]-N-acetyl-alpha-D-muramoyl-L-alanyl-D-glutamyl-meso-2,6-diaminopimeloyl-D-alanyl-D-alanine + UDP + H(+) [RHEA:31227]
  Location: Cell inner membrane; Peripheral membrane protein; Cytoplasmic side
  Evidence for the pathway: by sequence model
Member: Glutamate racemase, gene murI (PMN2A_0054), UniProt Q46LT2, EC 5.1.1.3
  L-glutamate = D-glutamate [RHEA:12813]
  Evidence for the pathway: by sequence model
